nrxn1a (ZFIN:ZDB-GENE-070206-1)
Organism: Danio rerio
Type: Gene Ontology causal activity model

Annotated activities:
- nrxn1a acts causally upstream of or within sprouting angiogenesis [genetic interaction: PMID 22516065]